Organism: Saccharomyces cerevisiae S288C

Components:
- CDC13 (Cell division control protein 13, UniProt P32797)
- STN1 (Protein STN1, UniProt P38960)
- TEN1 (Telomere length regulation protein TEN1, UniProt Q07921)

Evidence: biological system reconstruction evidence based on inference from background scientific knowledge used in manual assertion (ECO:0005547)
References: PMID 22879408, PMID 17293872, PMID 23851344

Complex: CST complex
Complex Portal accession: CPX-15

RPA-like (replication protein A) complex, that has high affinity for telomeric ssDNA. The complex is assembled during late S-G2 and is involved in capping, and thus protecting, single stranded telomeric DNA and preventing chromosomal damage by inhibiting telomerase activity. Plays a role in the regulation of the synthesis of C strand via its interaction with polymerase alpha primase.

Properties: Stn1 interacts with the other 2 subunits, forming a bridge between them. Stn1 and Ten1 can form a heterodimer and Cdc13 on its own, has the ability to form a homodimer.

Gene Ontology: CST complex (GO:1990879); chromosome, telomeric region (GO:0000781); telomere capping (GO:0016233); telomerase activity (GO:0003720); regulation of telomere maintenance via telomerase (GO:0032210); single-stranded telomeric DNA binding (GO:0043047)